# CHEN_MET1/GUS-A-SUECICA_UP

Organism: Arabidopsis thaliana
Source: PlantGSEA

Up--regulated in the met1-RNAi A. suecica line relative to a GUS-A. suecica  line (TableS5 PubmedID:18430920)

One of the eminent opportunities afforded by modern genomic technologies is the potential to provide a mechanistic understanding of the processes by which genetic change translates to phenotypic variation and the resultant appearance of distinct physiological traits. Indeed much progress has been made in this area, particularly in biomedicine where functional genomic information can be used to determine the physiological state (e.g., diagnosis) and predict phenotypic outcome (e.g., patient survival). Ecology currently lacks an analogous approach where genomic information can be used to diagnose the presence of a given physiological state (e.g., stress response) and then predict likely phenotypic outcomes (e.g., stress duration and tolerance, fitness).Here, we demonstrate that a compendium of genomic signatures can be used to classify the plant abiotic stress phenotype in Arabidopsis according to the architecture of the transcriptome, and then be linked with gene coexpression network analysis to determine the underlying genes governing the phenotypic response. Using this approach, we confirm the existence of known stress responsive pathways and marker genes, report a common abiotic stress responsive transcriptome and relate phenotypic classification to stress duration.Linking genomic signatures to gene coexpression analysis provides a unique method of relating an observed plant phenotype to changes in gene expression that underlie that phenotype. Such information is critical to current and future investigations in plant biology and, in particular, to evolutionary ecology, where a mechanistic understanding of adaptive physiological responses to abiotic stress can provide researchers with a tool of great predictive value in understanding species and population level adaptation to climate change.

Genes (82):
- AT5G44660 (uncharacterized protein)
- XF1 (FAD/NAD(P)-binding oxidoreductase family protein)
- WDL1 (WVD2-like 1)
- NAT7 (nucleobase-ascorbate transporter 7)
- STN8 (Protein kinase superfamily protein)
- AT1G59920 (MADS-box family protein)
- AT3G02860 (zinc ion binding protein)
- ATRER1C1 (Rer1 family protein)
- AT1G48750 (Bifunctional inhibitor/lipid-transfer protein/seed storage 2S albumin superfamily protein)
- CPK28 (calcium-dependent protein kinase 28)
- WRKY33 (WRKY DNA-binding protein 33)
- AGP15 (arabinogalactan protein 15)
- AT4G36170 (uncharacterized protein)
- AT5G46430 (Ribosomal protein L32e)
- CAF1a (Polynucleotidyl transferase, ribonuclease H-like superfamily protein)
- TCH3 (Calcium-binding EF hand family protein)
- ATGLR1.2 (Glutamate receptor family protein)
- TET8 (tetraspanin8)
- BHLH101 (basic helix-loop-helix (bHLH) DNA-binding superfamily protein)
- WRKY48 (WRKY DNA-binding protein 48)
- AT5G41120 (Esterase/lipase/thioesterase family protein)
- AT3G58250 (TRAF-like family protein)
- MPK3 (mitogen-activated protein kinase 3)
- SRO5 (uncharacterized protein)
- AT1G69760 (suppressor SRP40-like protein)
- AT3G56250 (uncharacterized protein)
- STO (B-box zinc finger family protein)
- GTR2 (Major facilitator superfamily protein)
- UCP5 (uncoupling protein 5)
- AT5G42050 (DCD (Development and Cell Death) domain protein)
- AT3G20700 (F-box associated ubiquitination effector family protein)
- SCN1 (Immunoglobulin E-set superfamily protein)
- AT5G35735 (Auxin-responsive family protein)
- AT2G04066 (MATE efflux family protein)
- AT5G52760 (Copper transport protein family)
- SBE2.2 (starch branching enzyme 2.2)
- WRKY40 (WRKY DNA-binding protein 40)
- AT5G24610 (cyclic AMP-responsive element-binding protein)
- AT4G12870 (Gamma interferon responsive lysosomal thiol (GILT) reductase family protein)
- AT5G03435 (Ca2+dependent plant phosphoribosyltransferase family protein)
- GTR1 (Major facilitator superfamily protein)
- AT5G42510 (Disease resistance-responsive (dirigent-like protein) family protein)
- AT4G03580 (uncharacterized protein)
- AT1G27100 (Actin cross-linking protein)
- AT4G22110 (GroES-like zinc-binding dehydrogenase family protein)
- DIC2 (dicarboxylate carrier 2)
- AT5G11470 (bromo-adjacent homology (BAH) domain-containing protein)
- AT4G02010 (Protein kinase superfamily protein)
- SZF1 (salt-inducible zinc finger 1)
- CYP716A2 (cytochrome P450, family 716, subfamily A, polypeptide 2)
- UCC3 (uclacyanin 3)
- AT5G24210 (alpha/beta-Hydrolases superfamily protein)
- SDC (ascorbic acid mannose pathway regulator, putative (DUF295))
- XTH24 (xyloglucan endotransglucosylase/hydrolase 24)
- AAT1 (amino acid transporter 1)
- AT1G55450 (S-adenosyl-L-methionine-dependent methyltransferases superfamily protein)
- SRC2 (soybean gene regulated by cold-2)
- AT5G13090 (uncharacterized protein)
- AT4G10060 (Beta-glucosidase, GBA2 type family protein)
- bZIP58 (basic leucine-zipper 58)
- RECA1 (recA DNA recombination family protein)
- AT5G38890 (Nucleic acid-binding, OB-fold-like protein)
- NAC13 (NAC domain protein 13)
- AT5G45790 (Ubiquitin carboxyl-terminal hydrolase family protein)
- AT5G66070 (RING/U-box superfamily protein)
- CPK32 (calcium-dependent protein kinase 32)
- AT4G08450 (Disease resistance protein (TIR-NBS-LRR class) family)
- AT5G40100 (Disease resistance protein (TIR-NBS-LRR class) family)
- AT3G52920 (transcriptional activator (DUF662))
- NHL3 (NDR1/HIN1-like 3)
- AT2G28510 (Dof-type zinc finger DNA-binding family protein)
- AT4G09630 (transmembrane protein (DUF616))
- AT4G38550 (phospholipase-like protein (PEARLI 4) family protein)
- ACT2 (actin 2)
- STZ (salt tolerance zinc finger)
- AT3G56880 (VQ motif-containing protein)
- DMP2 (transmembrane protein, putative (DUF679 domain membrane protein 2))
- AT1G72910 (Toll-Interleukin-Resistance (TIR) domain-containing protein)
- AT3G54410 (hypothetical protein (DUF1163))
- AT5G54145 (uncharacterized protein)
- AT1G18740 (ROH1, putative (DUF793))
- JLO (Lateral organ boundaries (LOB) domain family protein)

Authors: Liming Lai and Xijin Ge
Collection: Literature
